MNXR165551: nucleotide diphosphokinase

Reaction: H(+) (MNXM1) + AMP (MNXM728294) + a 5'-phosphonucleoside 3'-diphosphate (MNXM743239) = ATP (MNXM3) + a nucleoside 5'-phosphate (MNXM737907)
Mass and charge balanced.
EC numbers: 2.7.6.4 (nucleotide diphosphokinase)

The same reaction in each source database:
- Rhea 12713: a nucleoside 5'-phosphate + ATP = a 5'-phosphonucleoside 3'-diphosphate + AMP + H(+)
